Text mining of the figure suggests these Homo sapiens genes: IFNAR2, IFNAR1, TYK2, RIGI, MAVS, JAK1, UNK, TBK1, STAT2, STAT1, IRF9, ATF2, IRF3, DUOX2, DUOXA2, TRAF6

Caption: Figure 2. Canonical and non-canonical functions of STAT2 and IRF9 in the antiviral response. Cells respond to virus infection through the activation of multiple signaling pathways, leading to the activation of AP-1 (ATF-2/c-jun), NFκB and interferon regulatory factor 3 (IRF3). These transcription factors regulate the expression of various proinflammatory and antiviral cytokines and chemokines, including IFNβ and TNFα. Binding of IFNβ to its cognate receptor activates the “classical” antiviral pathway through activation of Tyk2 and JAK1 kinases ultimately leading to the formation of ISGF3. ISGF3 regulates the expression of multiple interferon stimulated genes (ISGs). Additionally, the synergism between IFNβ and TNFα induces late gene expression through a non-canonical antiviral STAT2- and IRF9-dependent, but STAT1-independent, pathway. This pathway is dependent on Tyk2 kinase activity and requires phosphorylation of STAT2 on Tyr690. This pathway triggers the delayed expression of an alternative ISG panel and, at least in airway epithelial cells, of the DUOX2/DUOXA2 genes encoding for a functional NADPH oxidase enzyme.
Paper: STAT2 and IRF9. Karin Fink, et al. JAKSTAT. 2013 Oct 1;2(4):e27521. PMC3906322, F2
Pathway figure: STAT2 and IRF9
